Grk5 (G protein-coupled receptor kinase 5)
Mus musculus, PhosphoSitePlus kinase-substrate dataset

Notation: residue and position, then seven residues on each side, with modifiable residues in lower case

Substrates (3):
- Ackr3 (atypical chemokine receptor 3): T352 DAsRVsEtEysALEQ (in vivo, human kinase); S350 LIDAsRVsEtEysAL (in vivo, human kinase)
- Oprk1 (opioid receptor, kappa 1): S369 NtVQDPAsMRDVGGM (in vivo); T357 MRMERQstNRVRNtV (in vivo); S356 KMRMERQstNRVRNt (in vivo); T363 stNRVRNtVQDPAsM (in vivo)
- Oprm1 (opioid receptor, mu 1): S375 QNtREHPstANtVDR (in vivo); S375 QNtREHPstANtVDR (in vivo, human kinase)
